Source: MetaCyc pathway diagram

Processes:
1. A + 3-sulfolactate => 3-sulfopyruvate + A(H2)
   catalysed by: SlcD
2. H+ + 3-sulfopyruvate => sulfoacetaldehyde + CO2
   catalysed by: sulfopyruvate decarboxylase (ComD, ComE); MA_3298; ComDE (ComE, ComD)
3. phosphate + sulfoacetaldehyde => H+ + acetyl phosphate + sulfite
   catalysed by: sulfoacetaldehyde acetyltransferase; Xsc
4. coenzyme A + acetyl phosphate <=> acetyl-CoA + phosphate
   catalysed by: phosphate acetyltransferase; Cre09.g396650.t1.1 [chloroplast]; Pta; phosphotransacetylase; EutD (needs or is activated by pyruvate); PduL; Pta (needs or is activated by Mg2+, ammonium chloride) (inhibited by ammonium sulfate); Pta (needs or is activated by phosphoenolpyruvate, pyruvate) (inhibited by NADPH, pyruvate, ADP, NADH, phosphoenolpyruvate, ATP); Pta (needs or is activated by ammonium, K+) (inhibited by Na+); Pta [plasma membrane] (needs or is activated by K+ [plasma membrane]) (inhibited by Na+ [plasma membrane], sulfate [plasma membrane], phosphate [plasma membrane], arsenate [plasma membrane])
5. 3-sulfopyruvate + glu => L-cysteate + 2-oxoglutarate
   catalysed by: L-cysteate aminotransferase; SerC
6. L-cysteate + H2O => pyruvate + ammonium + H+ + sulfite
   catalysed by: CuyA

The pathway described above is: superpathway of sulfolactate degradation

Identifier: PWY-6641
